Reaction: indolin-2-one + H(+) + O2 + NADPH = 3-hydroxyindolin-2-one + NADP(+) + H2O
Mass and charge balanced.

The same reaction in each source database:
- ModelSEED: NADPH + O2 + H+ + Indolin-2-one = H2O + NADP + Dioxindole

Names: indolin-2-one,NADPH:oxygen oxidoreductase (3-hydroxylating); R07421; indolin-2-one monooxygenase
EC numbers: 1.14.13.138 (Transferred entry: 1.14.14.157)
Source identifiers: ModelSEED rxn05130
MetaNetX MNXR149911
